Text mining of the figure suggests these Homo sapiens genes: TGFB3, TWIST1, CDH1
Text mining of the figure suggests these Mus musculus genes: Tgfb3, Twist1, Cdh1

Caption: Proposed signaling pathway. Twist1 is upregulated by Tgfβ3 through signaling molecules including PI3-kinase and it dimerizes with E2A proteins to upregulate Snail1 to repress E-cadherin to promote the degradation of the medial edge seam (MES).
Paper: Analysis of Snail1 function and regulation by Twist1 in palatal fusion. Wenli Yu, et al. Front Physiol. 2013;4:12. PMC3575576, F6
Pathway figure: Proposed signaling pathway
